Interleukin-1 beta ligand-membrane bound receptor type 1 complex
Organism: Homo sapiens
Complex Portal accession: CPX-527
Also called: IL1B-IL1R1-IL1R3 complex; IL1B-IL1R1-IL1RAcP complex; IL1B-IL1R1-IL1RAP complex; IL1B-IL1RT1-IL1AP complex; IL1B-IL1Ralpha-IL1AP complex; IL1F2-IL1R1-IL1AP complex; Catabolin-IL1R1-IL1AP complex
Assembly: Heterotrimer

Complex formed on the binding of a pre-bound extracellular interleukin-1 beta (IL1B) and a membrane-bound form of its receptor, interleukin-1R1 (IL1R1) to its coreceptor, interleukin-1 receptor accessory protein (IL1RAP). Recruitment of IL1RAP completes complex assembly and initiates activation of the NFKB signalling pathway. IL1R1 signalling is regulated by the interleukin-1 receptor antagonist (IL1RA, P18510) which competes with IL1B for IL1R1 binding (CPX-9126). A member of the IL1 family of cytokines, IL1B is closely related to interleukin-1 alpha (IL1A, P01583) carrying out similar biological functions by binding to their shared receptor complex. Although both IL1A and IL1B function via the same IL1R1 to drive an inflammatory response, IL1A is thought to act as an alarmin which regulates local inflammation while IL1B acts as a master regulator of systemic inflammation. IL1B is an inducible cytokine produced mainly by blood myeloid cells, pathogenic lymphocytes and the central nervous system's (CNS) microglia and astroyctes during autoimmune, metabolic and neurodegenerative disorders. IL1B activity is regulated by two forms of the IL1R1: a membrane-bound form (mIL1R1, this complex) and a soluble form (sIL1R1, CPX-9128) created through proteolytic release of the ectodomain (ECD) of mIL1R1 via matrix metalloproteases. The ECD in both forms is vital for ligand recognition and binding. Both forms of IL1R1 are biologically active, mediating an inflammatory response through agonistic and antagonistic regulation of cytokine activity.

Properties: IL1B, the ligand component of this complex is a 12-stranded beta sheet structure arranged in 3 similar lobes around a central axis, with the loop between strands 4 and 5 thought to play a role in receptor binding. IL1B is synthesized as a precursor protein and remains inactive until enzymatic cleavage and removal of the n-terminus by caspase-1 (CPX-952), caspase-8 (CPX-975) or other cysteine proteases. Proteolytic processing unmasks key residues, enabling IL1B's signature C-terminal beta-trefoil motif to interact with its receptor. The receptor component of this complex, IL1R1 is an 80 kDa transmembrane protein constituted of an ECD containing three Ig-like domains (D1, D2 and D3). The three Ig-like subdomains in the extracellular region of IL1R1 wrap around the 12-stranded beta-trefoil of IL1B, forming a composite binding interface for the recruitment of IL1RAP. The cytoplasmic TIR (Toll/IL1-resistance) domain of IL1R1 then initiates signalling via recruitment of MYD88 (Q99836) and activation of the NFKB pathway. A linker between D2/D3 is thought to have restricted flexibility in mIL1R1, suggesting the two forms of the IL1R1 play different roles in cytokine recruitment and signalling.

Gene Ontology: positive regulation of MAPK cascade (GO:0043410); interleukin-1, Type I, activating receptor activity (GO:0004909); interleukin-1 receptor complex (GO:0045323); positive regulation of inflammatory response (GO:0050729); interleukin-1-mediated signaling pathway (GO:0070498); positive regulation of I-kappaB kinase/NF-kappaB signaling (GO:0043123); microglial cell activation involved in immune response (GO:0002282)

Components:
- IL1B processed chain (Interleukin-1 beta, UniProt P01584-PRO_0000015302), 1 copy
- IL1R1 processed chain (Interleukin-1 receptor type 1, UniProt P14778-PRO_0000015435), 1 copy
- IL1RAP (Interleukin-1 receptor accessory protein, UniProt Q9NPH3), 1 copy

Disease: Alzheimer disease [MONDO:0004975]. A progressive, neurodegenerative disease characterized by loss of function and death of nerve cells in several areas of the brain leading to loss of cognitive function such as memory and language.; Multiple sclerosis [MONDO:0005301]. A progressive autoimmune disorder affecting the central nervous system resulting in demyelination. Patients develop physical and cognitive impairments that correspond with the affected nerve fibers.; IL-1b plays a critical part in driving neuroinflammation and pathology in the diabetic retina [EFO:0003770] leading to diabetic retinopathy, a chronic, pathological complication associated with diabetes mellitus, where retinal damages are incurred due to microaneurysms in the vasculature of the retina, progressively leading to abnormal blood vessel growth, and swelling and leaking of fluid from blood vessels, resulting in vision loss or blindness.
Reactome: R-HSA-445758
Evidence: biological system reconstruction evidence based on inference from background scientific knowledge used in manual assertion (ECO:0005547)
References: PMID 27264686, PMID 33391283, PMID 31281320, PMID 23847621, PMID 30893590, PMID 28534174, PMID 28495184, PMID 35269739